MNXR180505: 1-Deoxtxylulose-5-Phosphate Reductoisomerase

Reaction: 2-C-Metnyl-D-erythritol-4-phosphate (MNXM478727) [side 1] + NADP(+) (MNXM5) [side 1] = 1-deoxy-D-xylulose 5-phosphate (MNXM622) [side 1] + NADPH (MNXM738702) [side 2]
Not balanced or not checked. Transport between compartments.
Compounds:
- 2-C-Metnyl-D-erythritol-4-phosphate (MNXM478727; seedM:cpd29995)
- NADP(+) (MNXM5; chebi:58349), C21H25N7O17P3, charge -3, SMILES NC(=O)C1=CC=C[N+]([C@@H]2O[C@H](COP(=O)([O-])OP(=O)([O-])OC[C@H]3O[C@@H](N4C=NC5=C4N=CN=C5N)[C@H](OP(=O)([O-])[O-])[C@@H]3O)[C@@H](O)[C@H]2O)=C1
- 1-deoxy-D-xylulose 5-phosphate (MNXM622; chebi:57792), C5H9O7P, charge -2, SMILES CC(=O)[C@@H](O)[C@H](O)COP(=O)([O-])[O-]
- NADPH (MNXM738702; chebi:57783), C21H26N7O17P3, charge -4, SMILES NC(=O)C1=CN([C@@H]2O[C@H](COP(=O)([O-])OP(=O)([O-])OC[C@H]3O[C@@H](N4C=NC5=C4N=CN=C5N)[C@H](OP(=O)([O-])[O-])[C@@H]3O)[C@@H](O)[C@H]2O)C=CC1
EC numbers: 1.1.1.267 (1-deoxy-D-xylulose-5-phosphate reductoisomerase)

The same reaction in each source database:
- ModelSEED rxn34017 (1-Deoxtxylulose-5-Phosphate Reductoisomerase; JM_Cre_415): NADPH [inside] + 1-deoxy-D-xylulose5-phosphate [outside] = NADP [outside] + 2-C-Metnyl-D-erythritol-4-phosphate [outside]
